Organism: Aspergillus aculeatus ATCC 16872
Core enzymes: PR-PKS

Genes, in cluster order
- acuA (ASPACDRAFT_1904397; XP_020053918.1): polyketide synthase AcuA
- acuE (ASPACDRAFT_1904400; XP_020053919.1): cupin domain-containing protein AcuE
- acuD (ASPACDRAFT_32595; XP_020053920.1): cytochrome P450 monooxygenase AcuD
- acuB (ASPACDRAFT_45672; XP_020053921.1): decarboxylase AcuB
- acuC (ASPACDRAFT_45673; XP_020053922.1): cytochrome P450 monooxygenase AcuC
- acuF: hypothetical protein AcuF
- acuI (ASPACDRAFT_1904405; XP_020053923.1): carboxypeptidase AcuI
- acuG (ASPACDRAFT_80410; XP_020053924.1): glucose-methanol-choline family oxidoreductase AcuG
- acuH: hypothetical protein AcuH

References: PMID 26374386, doi:10.1002/cbic.201500210

The cluster makes aculin A (FunBGCs FBGC00327).